Regulator: BRCA1 (BRCA1 DNA repair associated) (part 2 of 2)
Species: Homo sapiens
Database: CollecTRI2
Regulator class: transcription cofactor
Content: signed links from curated resources and from text mining of abstracts (ExTRI2); counts in brackets are statements of an increase or a decrease

Repressed targets, continued:
- HMGA2: ExTRI2, TRRUST (1 up, 13 down); PMID 20007691, 31410930, 30137214, 30524945, 31361912
- CDC25C: ExTRI2; PMID 15735702, 19079346
- TFF1: ExTRI2, TRRUST, SIGNOR (0 up, 5 down); PMID 11244506
- ESR1: ExTRI2, TRRUST, TFactS, NTNU Curated (22 up, 39 down); PMID 20060929, 18000219, 18197009, 11493692, 28270739, 20215511, 12682913, 17392432 and 39 more
- CA9: ExTRI2; PMID 23409121, 22976806
- MYC: ExTRI2, TRRUST (3 up, 6 down); PMID 12032322, 12646176, 10528224, 20038817, 38037490, 19389812, 14760071, 35667247 and 3 more
- FOXO3: ExTRI2 (3 up, 4 down); PMID 27043660, 19074868, 20940403, 25583261
- PDCD1 (programmed cell death 1): ExTRI2 (1 up, 2 down); PMID 36076202, 28592566, 37340549
- AREG: ExTRI2, TRRUST (0 up, 6 down); PMID 20103632, 23864650
- UCP1: ExTRI2; PMID 24501658
- PECAM1: ExTRI2; PMID 24501658
- ISG15: ExTRI2; PMID 37783689
- HNRNPA2B1 (heterogeneous nuclear ribonucleoprotein A2/B1): ExTRI2, TRRUST (0 up, 2 down); PMID 21099359
- RAD50 (RAD50 double strand break repair protein): ExTRI2; PMID 22048815, 33240314
- EIF2AK3: ExTRI2; PMID 36471805
- BLM: ExTRI2; PMID 23670255, 21700680, 37343085
- VEGFA: ExTRI2, TRRUST (7 up, 8 down); PMID 16543242, 12400015, 23415688, 31341634, 37227919, 29323057, 26665166, 20038817 and 3 more
- PRKCQ: ExTRI2 (1 up, 1 down); PMID 24319668
- RNASEH1: ExTRI2; PMID 30982901
- PML: ExTRI2; PMID 17822314
- PAXIP1 (PAX interacting protein 1): ExTRI2; PMID 28475402
- PLA2G7: ExTRI2 (0 up, 2 down); PMID 34206491, 36614323
- IRS1: ExTRI2 (0 up, 2 down); PMID 16849561
- KHSRP: ExTRI2, TRRUST (0 up, 2 down); PMID 21099359
- VDR: ExTRI2 (1 up, 2 down); PMID 19074549, 33227068, 28427429
- CD274: ExTRI2 (0 up, 2 down); PMID 38032149, 33229504, 32235500, 37340549, 28721372
- CXCL10: ExTRI2; PMID 31840082
- POLA1: ExTRI2; PMID 35027730
- ATP11B: ExTRI2; PMID 35025764
- CCNA2: ExTRI2; PMID 31978450
- HSPA5: ExTRI2, TRRUST, SIGNOR (0 up, 5 down); PMID 18776923
- KRT17: ExTRI2, TRRUST; PMID 19882246
- ABCG2: ExTRI2; PMID 25216750
- S100A7: ExTRI2; PMID 16288014
- NR1H3: ExTRI2; PMID 35922515
- EZH2: ExTRI2 (2 up, 2 down); PMID 19079346, 21399615, 31036541, 34646766
- POU2F1 (POU class 2 homeobox 1): ExTRI2; PMID 29330289
- TBX2: ExTRI2; PMID 15781639
- ARG1: ExTRI2; PMID 37340549
- XRCC6: ExTRI2; PMID 23624778
- DDIT4: ExTRI2; PMID 17363841
- TP53BP1: ExTRI2 (2 up, 3 down); PMID 20478525, 28678836, 23377543, 23246380, 27613518, 24197907
- PFKP: ExTRI2 (0 up, 5 down); PMID 32470015
- PPARG: ExTRI2; PMID 28427429
- CDKN2A: ExTRI2 (2 up, 2 down); PMID 10597265, 28278054, 23438604, 27811360
- MSH2: ExTRI2 (1 up, 1 down); PMID 28162271, 12470655, 26381082
- PICALM (phosphatidylinositol binding clathrin assembly protein): ExTRI2; PMID 38175412
- BECN1 (beclin 1): ExTRI2 (1 up, 1 down); PMID 24378767, 20230646
- CCNB1: ExTRI2, TRRUST (2 up, 2 down); PMID 12647291, 30327455, 31950019, 28970858, 15450729, 19079346
- PGP: ExTRI2; PMID 26100884
- IGFBP3: ExTRI2 (0 up, 2 down); PMID 21140206
- E2F3: ExTRI2; PMID 22887716, 21170264
- KLRB1 (killer cell lectin like receptor B1): ExTRI2 (0 up, 2 down); PMID 37988189
- USP15: ExTRI2; PMID 36213818
- S100A6: ExTRI2 (0 up, 4 down); PMID 20646629, 18676251, 14732925
- PRAP1: ExTRI2; PMID 26227317
- UBE2I: ExTRI2 (0 up, 7 down); PMID 28164176, 26665166, 33860286, 22957306, 25594072
- CEP72: ExTRI2; PMID 26300001
- FASN: ExTRI2 (0 up, 2 down); PMID 30323899, 33212987, 19083124, 27246982
- CTLA4: ExTRI2 (1 up, 1 down); PMID 28592566, 37330302
- RBL1: ExTRI2; PMID 11521194
- YAP1: ExTRI2; PMID 30918126
- FOXC2: ExTRI2, TRRUST, SIGNOR (0 up, 5 down); PMID 22120723
- AKT1: ExTRI2 (4 up, 4 down); PMID 19074868, 23415688, 25010005, 22431556, 20651350, 33424604, 22511931, 27465688 and 1 more
- PPP1CA: ExTRI2; PMID 12438214
- POU4F2: ExTRI2; PMID 10597274
- ABCA10: ExTRI2; PMID 35247251
- DSCR8: ExTRI2 (1 up, 1 down); PMID 36259358
- MLH1: ExTRI2 (2 up, 1 down); PMID 21864706, 28162271
- RHOA: ExTRI2; PMID 33162807
- ACACA: ExTRI2 (1 up, 2 down); PMID 19061860, 30323899, 18452305, 25091696, 12360400
- HPRT1: ExTRI2; PMID 18158561, 21670155
- IKBKB: ExTRI2; PMID 28808806
- MCPH1 (microcephalin 1): ExTRI2 (1 up, 2 down); PMID 30275858, 20632086, 19549900, 22908299, 36845691, 22855649
- PGR: ExTRI2 (3 up, 8 down); PMID 18197009, 19389812, 15289302, 16109739, 16538216, 17100994, 21531767, 9669814 and 1 more
- FOXC1: ExTRI2, TRRUST, NTNU Curated (0 up, 5 down); PMID 22120723, 27708239
- CDH3: ExTRI2, TRRUST (1 up, 4 down); PMID 22120723, 19882246, 22389315, 27566577
- IL6: ExTRI2 (2 up, 1 down); PMID 31446616, 37227919
- TP73: ExTRI2 (1 up, 1 down); PMID 20807817
- NCF1: ExTRI2; PMID 24239235
- E2F6: TRRUST; PMID 17096023
- DUSP3: ExTRI2 (0 up, 3 down); PMID 17278098
- IFNG: ExTRI2; PMID 31840082
- EGFR: ExTRI2, TRRUST (1 up, 10 down); PMID 21396117, 27186285, 25417703, 24321281, 22431556, 19390427, 18682421, 30265376 and 2 more
- TP53: ExTRI2 (10 up, 12 down); PMID 28005077, 36906594, 19690636, 11494042, 12802282, 9535786, 20622893, 19996295 and 26 more
- TBXA2R: ExTRI2; PMID 27487152
- RBL2: ExTRI2; PMID 11521194
- TGFBR2: ExTRI2; PMID 35236825
- XRCC5: ExTRI2; PMID 23624778, 27148484
- UBE2C: ExTRI2 (0 up, 3 down); PMID 28881292
- ANGPT1: ExTRI2 (1 up, 5 down); PMID 16843262, 30524945, 23232696
- TERT: ExTRI2 (0 up, 3 down); PMID 12646176, 11916966, 14612409
- HMGB3: ExTRI2; PMID 35073278
- HMMR: ExTRI2; PMID 28595038
- HK2: ExTRI2 (0 up, 3 down); PMID 28264838, 36193432
- AURKA: ExTRI2 (2 up, 2 down); PMID 17673924, 16258266, 26831064, 19197335, 17627006
- SLC16A3: ExTRI2 (0 up, 2 down); PMID 23172369
- FOXO1: ExTRI2; PMID 20940403

Targets with no sign in the literature, given a positive sign by the database's default rules (131):
- ADIPOQ (adiponectin, C1Q and collagen domain containing): ExTRI2; PMID 32345671
- ADM (adrenomedullin): ExTRI2; PMID 35903716
- AHR (aryl hydrocarbon receptor): ExTRI2; PMID 16567799
- AQP2 (aquaporin 2): ExTRI2; PMID 35986151
- ARHGAP42 (Rho GTPase activating protein 42): ExTRI2; PMID 37063417
- ARNT (aryl hydrocarbon receptor nuclear translocator): ExTRI2; PMID 16567799
- ATR (ATR checkpoint kinase): ExTRI2; PMID 14871973, 28544907
- ATRIP (ATR interacting protein): ExTRI2; PMID 28544907
- BABAM1 (BRISC and BRCA1 A complex member 1): ExTRI2; PMID 20852633
- BACH1 (BTB domain and CNC homolog 1): ExTRI2, TRRUST; PMID 14576433, 18345034, 26778126, 21345144, 14983014
- BCORL1 (BCL6 corepressor like 1): ExTRI2; PMID 17697391
- BIRC5 (baculoviral IAP repeat containing 5): ExTRI2; PMID 35734521
- BRCC3 (BRCA1/BRCA2-containing complex subunit 3): ExTRI2; PMID 37887275
- CCNB2 (cyclin B2): ExTRI2; PMID 23670255, 21700680
- CD82 (CD82 molecule): ExTRI2; PMID 23553196
- CD99 (CD99 molecule (Xg blood group)): ExTRI2; PMID 26152113
- CDH1 (cadherin 1): ExTRI2; PMID 23670255
- CDK5RAP3 (CDK5 regulatory subunit associated protein 3): ExTRI2; PMID 35053516
- CDO1 (cysteine dioxygenase type 1): ExTRI2; PMID 35734521
- CHFR (checkpoint with forkhead and ring finger domains): ExTRI2; PMID 24998186
- CHGA (chromogranin A): ExTRI2; PMID 12375049
- CHI3L1 (chitinase 3 like 1): ExTRI2; PMID 20099501
- CKS1B (CDC28 protein kinase regulatory subunit 1B): ExTRI2; PMID 29757984
- CLSPN (claspin): ExTRI2; PMID 23017997
- CLU (clusterin): ExTRI2; PMID 36316305
- CSN2 (casein beta): ExTRI2; PMID 12459499
- CT45A1 (cancer/testis antigen family 45 member A1): ExTRI2; PMID 37095619
- CT83 (cancer/testis antigen 83): ExTRI2; PMID 34108519
- CTCF (CCCTC-binding factor): ExTRI2; PMID 28560323
- CYP17A1 (cytochrome P450 family 17 subfamily A member 1): ExTRI2; PMID 16783967, 20798986
- CYP3A4 (cytochrome P450 family 3 subfamily A member 4): ExTRI2; PMID 29367421
- DHH (desert hedgehog signaling molecule): ExTRI2; PMID 23670255
- DHX9 (DExH-box helicase 9): ExTRI2; PMID 19197335, 37467750
- EEF1E1 (eukaryotic translation elongation factor 1 epsilon 1): ExTRI2; PMID 24104880
- EFEMP1 (EGF-like fibulin extracellular matrix protein 1): ExTRI2; PMID 21170264
- ELAVL1 (ELAV like RNA binding protein 1): ExTRI2; PMID 18056170
- EN1 (engrailed homeobox 1): ExTRI2; PMID 34287743
- ERBB4 (erb-b2 receptor tyrosine kinase 4): ExTRI2; PMID 24482739
- ETS1 (ETS proto-oncogene 1, transcription factor): TFactS
- EZR (ezrin): ExTRI2; PMID 30224826
- FADD (Fas associated via death domain): ExTRI2; PMID 29757984, 37829257
- FANCA (FA complementation group A): ExTRI2; PMID 28544907, 16466850, 37276838
- FANCC (FA complementation group C): ExTRI2; PMID 16466850
- FANCE (FA complementation group E): ExTRI2; PMID 16466850
- FANCF (FA complementation group F): ExTRI2; PMID 16466850
- FANCG (FA complementation group G): ExTRI2; PMID 16466850
- FANCI (FA complementation group I): ExTRI2; PMID 31240132
- FANCL (FA complementation group L): ExTRI2; PMID 16466850
- FEN1 (flap structure-specific endonuclease 1): ExTRI2; PMID 23670255, 21700680
- FGFR2 (fibroblast growth factor receptor 2): ExTRI2; PMID 37063417
- FHIT (fragile histidine triad diadenosine triphosphatase): ExTRI2; PMID 12124341
- FOS (Fos proto-oncogene, AP-1 transcription factor subunit): ExTRI2, TRRUST; PMID 11313879, 10962562
- FOXM1 (forkhead box M1): ExTRI2; PMID 33637776
- FOXP1 (forkhead box P1): ExTRI2; PMID 26152113
- FRS2 (fibroblast growth factor receptor substrate 2): ExTRI2; PMID 31361912
- GLI1 (GLI family zinc finger 1): ExTRI2; PMID 23670255
- GPR3 (G protein-coupled receptor 3): ExTRI2; PMID 16698035
- HIF1AN (hypoxia inducible factor 1 subunit alpha inhibitor): ExTRI2; PMID 26152113
- HMGA1 (high mobility group AT-hook 1): ExTRI2; PMID 19896837
- HSD17B1 (hydroxysteroid 17-beta dehydrogenase 1): ExTRI2; PMID 7833928
- IGF2BP3 (insulin like growth factor 2 mRNA binding protein 3): ExTRI2; PMID 34287743
- IHH (Indian hedgehog signaling molecule): ExTRI2; PMID 23670255
- INS (insulin): ExTRI2; PMID 35356420
- ITPR1 (inositol 1,4,5-trisphosphate receptor type 1): ExTRI2; PMID 35313846
- JAK3 (Janus kinase 3): ExTRI2; PMID 32639993
- KL (klotho): ExTRI2; PMID 19802015
- KRAS (KRas proto-oncogene, GTPase): ExTRI2; PMID 20676756
- LARP7 (La ribonucleoprotein 7, transcriptional regulator): ExTRI2; PMID 32814055
- LGALS2 (galectin 2): ExTRI2; PMID 37838802
- LINC00968 (long independently transcribed non-coding RNA 968): ExTRI2; PMID 37654678
- LYN (LYN proto-oncogene, Src family tyrosine kinase): ExTRI2; PMID 30590041, 21765473
- MAX (MYC associated transcriptional regulator X): ExTRI2; PMID 38037490
- MDC1 (mediator of DNA damage checkpoint 1): ExTRI2, TRRUST; PMID 22942284, 20521098
- MEIS2 (Meis homeobox 2): ExTRI2; PMID 29757984
- MIR1179 (microRNA 1179): ExTRI2; PMID 25273865
- MIR206 (microRNA 206): ExTRI2; PMID 27043663
- MUTYH (mutY DNA glycosylase): ExTRI2; PMID 34072659
- MYB (MYB proto-oncogene, transcription factor): ExTRI2; PMID 34646766
- NCOA6 (nuclear receptor coactivator 6): ExTRI2; PMID 23613489
- NEIL2 (nei like DNA glycosylase 2): ExTRI2; PMID 29383107
- NINL (ninein like): ExTRI2; PMID 20890132, 20864540
- NME1 (NME/NM23 nucleoside diphosphate kinase 1): ExTRI2; PMID 23553196
- NR4A1 (nuclear receptor subfamily 4 group A member 1): ExTRI2; PMID 15289302
- NRP1 (neuropilin 1): ExTRI2; PMID 26152113
- NUSAP1 (nucleolar and spindle associated protein 1): ExTRI2; PMID 24521615
- OLA1 (Obg like ATPase 1): ExTRI2; PMID 37481721
- OTUD4 (OTU deubiquitinase 4): ExTRI2; PMID 12727813
- PACSIN3 (protein kinase C and casein kinase substrate in neurons 3): ExTRI2; PMID 36170157
- PAX2 (paired box 2): ExTRI2; PMID 21826275
- PCDHA1 (protocadherin alpha 1): ExTRI2; PMID 36858841
- PCNA (proliferating cell nuclear antigen): TFactS
- PIK3CA (phosphatidylinositol-4,5-bisphosphate 3-kinase catalytic subunit alpha): ExTRI2; PMID 26433948
- POLI (DNA polymerase iota): ExTRI2; PMID 27589844
- POLR2A (RNA polymerase II subunit A): ExTRI2; PMID 15886201
- POLR2H (RNA polymerase II, I and III subunit H): ExTRI2; PMID 17283126
- PPARGC1A (PPARG coactivator 1 alpha): ExTRI2; PMID 35625955
- PRKDC (protein kinase, DNA-activated, catalytic subunit): ExTRI2; PMID 21779444
- PSEN1 (presenilin 1): ExTRI2; PMID 29439343
- PSMC3IP (PSMC3 interacting protein): ExTRI2; PMID 28435519
- PTPRB (protein tyrosine phosphatase receptor type B): ExTRI2; PMID 31361912
- RAB2A (RAB2A, member RAS oncogene family): ExTRI2; PMID 38089759
- RAD17 (RAD17 checkpoint clamp loader component): ExTRI2; PMID 22048815
- RAD51C (RAD51 paralog C): ExTRI2; PMID 28544907
- RHOB (ras homolog family member B): ExTRI2; PMID 33162807
- RNU2-1 (RNA, U2 small nuclear 1): ExTRI2; PMID 25034697
- RUMY1 (regulator of UNG2 and MKLN1 interacting yippee protein 1): ExTRI2; PMID 36757015
- RUNX2 (RUNX family transcription factor 2): ExTRI2; PMID 27596294
- SHH (sonic hedgehog signaling molecule): ExTRI2; PMID 23670255
- SLC2A1 (solute carrier family 2 member 1): ExTRI2; PMID 23409121
- SMARCA4 (SWI/SNF related BAF chromatin remodeling complex subunit ATPase 4): ExTRI2; PMID 23438604
- SNAI1 (snail family transcriptional repressor 1): ExTRI2; PMID 23670255
- SNHG12 (small nucleolar RNA host gene 12): ExTRI2; PMID 36148010
- SNHG3 (small nucleolar RNA host gene 3): ExTRI2; PMID 36148010
- SULF2 (sulfatase 2): ExTRI2; PMID 37095619
- SUPT5H (SPT5 homolog, DSIF elongation factor subunit): ExTRI2; PMID 18197258
- SUV39H1 (SUV39H1 histone lysine methyltransferase): ExTRI2; PMID 26546619
- TAS2R64P (taste 2 receptor member 64, pseudogene): ExTRI2; PMID 11712780
- TCF12 (transcription factor 12): ExTRI2; PMID 37063417
- THBS1 (thrombospondin 1): ExTRI2; PMID 21679271
- THEM6 (thioesterase superfamily member 6): ExTRI2; PMID 38081884
- TINF2 (TERF1 interacting nuclear factor 2): ExTRI2; PMID 29240257
- TMEM9 (transmembrane protein 9): ExTRI2; PMID 36596527
- TOP2B (DNA topoisomerase II beta): ExTRI2; PMID 34610268
- TRAF2 (TNF receptor associated factor 2): ExTRI2; PMID 22167321
- TRIM5 (tripartite motif containing 5): ExTRI2; PMID 23613489
- TSC2 (TSC complex subunit 2): ExTRI2; PMID 23689538
- UGT1A1 (UDP glucuronosyltransferase family 1 member A1): ExTRI2; PMID 21507987
- UGT1A9 (UDP glucuronosyltransferase family 1 member A9): ExTRI2; PMID 21507987
- UTP23 (UTP23 small subunit processome component): ExTRI2; PMID 37880005
- WDR48 (WD repeat domain 48): ExTRI2; PMID 28544907
- ZNF365 (zinc finger protein 365): ExTRI2; PMID 23966166
